TCA Cycle (SMP0000802, PW000779)

Organism: Escherichia coli
Category: Metabolite Pathway / Metabolic

Summary
The citric acid cycle (also named tricarboxylic acid (TCA) cycle or the Krebs cycle), is a collection of 9 enzyme-catalyzed chemical reactions that occur in all living cells undergoing aerobic respiration. The citric acid cycle itself was officially identified in 1937 by Hans Adolf Krebs, who received the Nobel Prize for this discovery in 1953. In eukaryotes, the citric acid cycle occurs in the mitochondria. In prokaryotes, the TCA cycle occurs in the cytoplasm. The TCA cycle starts with acetyl-CoA, which is the “fuel†for the entire cycle. This important molecule comes from the breakdown of glycogen (a stored form of glucose), fats, and many amino acids. At beginning, acetyl-CoA first transfers its 2-carbon acetyl group to the 4-carbon acceptor compound called oxaloacetate to form the 6-carbon compound (citrate) for which the cycle is named. The resulting citrate will have numbers of chemical transformations, whereby it loses one carboxyl group (leading to the 5-carbon compound called alpha-ketoglutarate) and then a second carboxyl group (leading to the 4-carbon compound called succinate). Succinate molecule is further oxidized to fumarate, then malate and finally oxaloacetate. The regeneration of the 4-carbon oxaloacetate, allows the TCA cycle to continue. Oxidation step generates energy that is transferring energy-rich electrons for NAD+ to form NADH in TCA cycle. Each acetyl group will generate 3 NADH in TCA cycle.

Reactions and transport
1. Oxalacetic acid + Acetyl-CoA + Water => Coenzyme A + Citric acid + Hydrogen Ion; catalysed by citrate synthase (gltA); in Cytosol
2. Citric acid => cis-Aconitic acid + Water; catalysed by Citrate hydro-lyase (acnB), Citrate hydro-lyase (cis-aconitate-forming) (acnA); EC 4.2.1.3; in Cytoplasm
3. cis-Aconitic acid + Water => D-threo-Isocitric acid; catalysed by Citrate hydro-lyase (cis-aconitate-forming) (acnA), Citrate hydro-lyase (acnB)
4. NADP + D-threo-Isocitric acid => Oxoglutaric acid + Carbon dioxide + NADPH; catalysed by citrate dehydrogenase (icd); EC 1.1.1.42
5. Coenzyme A + Oxoglutaric acid + NAD => NADH + Succinyl-CoA + Carbon dioxide; catalysed by 2-oxoglutarate dehydrogenase (lpd, sucB, sucA); EC 1.2.4.2
6. Adenosine diphosphate + Succinyl-CoA + Phosphate => Coenzyme A + Succinic acid + Adenosine triphosphate; catalysed by succinyl-CoA synthetase (sucD, sucC); EC 6.2.1.5
7. Succinic acid + Ubiquinone-1 => Fumaric acid + Ubiquinol-1; catalysed by succinate:quinone oxidoreductase (sdhA, sdhB, sdhD, sdhC)
8. Fumaric acid + Water => L-Malic acid; catalysed by fumarase hydratase (fumB, fumA, fumC); EC 4.2.1.2; in Cytosol
9. NAD + L-Malic acid => Oxalacetic acid + Hydrogen Ion + NADH; catalysed by malate dehydrogenase (mdh); EC 1.1.1.37; in Cytosol
10. Quinone + L-Malic acid => Oxalacetic acid + Hydroquinone; catalysed by Malate:quinone oxidoreductase (mqo)

Linked pathways
Aspartate Metabolism (SMP0000809) via Oxalacetic acid; Glycolysis and Pyruvate Dehydrogenase (SMP0000807) via Acetyl-CoA; Ornithine Metabolism (SMP0000813) via Succinic acid

Proteins
Aconitate hydratase 1 (acnA, P25516); lipoamide dehydrogenase (lpd, P0A9P0); succinate dehydrogenase, FeS subunit (sdhB, P07014); succinate:quinone oxidoreductase, FAD binding protein (sdhA, P0AC41); Fumarate hydratase class I, anaerobic (fumB, P14407); succinate dehydrogenase fumarate reductase, membrane anchor subunit (sdhD, P0AC44); succinate dehydrogenase (sdhC, P69054); Dihydrolipoyllysine-residue succinyltransferase component of 2-oxoglutarate dehydrogenase complex (sucB, P0AFG6); 2-oxoglutarate dehydrogenase E1 component (sucA, P0AFG3); Succinyl-CoA ligase [ADP-forming] subunit alpha (sucD, P0AGE9); Succinyl-CoA ligase [ADP-forming] subunit beta (sucC, P0A836); Fumarate hydratase class I, aerobic (fumA, P0AC33); Isocitrate dehydrogenase [NADP] (icd, P08200); Fumarate hydratase class II (fumC, P05042); Malate:quinone oxidoreductase (mqo, P33940); Citrate synthase monomer (gltA, P0ABH7); Malate dehydrogenase (mdh, P61889); Aconitate hydratase 2 (acnB, P36683)

Metabolites
Acetyl-CoA; Adenosine diphosphate; Adenosine triphosphate; Carbon dioxide; Citric acid; Coenzyme A; D-threo-Isocitric acid; Fumaric acid; Hydrogen Ion; Hydroquinone; L-Malic acid; NAD; NADH; NADP; NADPH; Oxalacetic acid; Oxoglutaric acid; Phosphate; Quinone; Succinic acid; Succinyl-CoA; Ubiquinol-1; Ubiquinone-1; Water; cis-Aconitic acid

References
PMID 13152052, PMID 3889909, PMID 3332995, PMID 6343122, PMID 8905232, PMID 9278503, PMID 8202364, PMID 16738553, PMID 9421904, PMID 1541275, PMID 9097039, PMID 9352899, PMID 3112144, PMID 6376123, PMID 6376124, PMID 6352260